DSGs That Are Driver Genes of the CRC Pathway(A) Mapping of DSGs in the CRC pathway from KEGG
Identification and Characterization of the Copy Number Dosage-Sensitive Genes in Colorectal Cancer. Zhiqiang Chang, et al. Mol Ther Methods Clin Dev. 2020 Sep 11;18:501-510. PMC7390836, Figure 4

DSGs That Are Driver Genes of the CRC Pathway(A) Mapping of DSGs in the CRC pathway from KEGG. The genes with a star mark represent DSGs, with one star mark representing the genes that were dosage-sensitive in either the data in solid tumor or the data in the cell line, and two star marks representing the genes in both the solid tumor and the cell line. (B) Kaplan-Meier curves of five DGSs in the CRC pathway from KEGG.

Candidate Homo sapiens genes, from OCR of the figure and alias matching: MSD, APC, SMAD4, MSH3, MSH6, MYC, ACF, BAD, CASP9, MAP2K1, CASP3, RHOA, MSH2, POLK, SOS1, HRAS, EGF, EGFR, MTOR, ERG, AREG, RPS6KB1, RALGDS
